Sphingolipid metabolism in Komagataella phaffii (strain GS115 / ATCC 20864) (Yeast) (Pichia pastoris)

Class: Lipid metabolism

Member: Delta 8-(E)-sphingolipid desaturase, gene PAS_chr1-1_0013, UniProt C4QVU3, EC 1.14.19.18
  an N-acylsphing-4-enine + 2 Fe(II)-[cytochrome b5] + O2 + 2 H(+) = a (4E,8E)-4-sphinga-4,8-dienine ceramide + 2 Fe(III)-[cytochrome b5] + 2 H2O [RHEA:46280] PMID:16339149
  Location: Membrane; Multi-pass membrane protein
  Function: Delta(8)-fatty-acid desaturase which introduces a double bond at the 8-position in the long-chain base (LCB) of ceramides. Required for the formation of the di-unsaturated sphingoid base (E,E)-sphinga-4,8-dienine during glucosylceramide (GluCer) biosynthesis.
  Evidence for the pathway: curator inference (PMID:16339149)
Member: Ceramide glucosyltransferase, gene PAS_chr3_0357, UniProt C4R4B3, EC 2.4.1.80
  an N-acylsphing-4-enine + UDP-alpha-D-glucose = a beta-D-glucosyl-(1<->1')-N-acylsphing-4-enine + UDP + H(+) [RHEA:12088] PMID:11443131
  Location: Golgi apparatus membrane; Multi-pass membrane protein
  Function: Catalyzes the final step in the biosynthesis of the membrane lipid glucosylceramide (GluCer), the transfer of glucose to ceramide. Glucosylceramides play important roles in growth, differentiation and pathogenicity.
  Evidence for the pathway: curator inference (PMID:11443131)
Member: Sphingolipid delta(4)-desaturase, gene PAS_chr3_0939, UniProt C4R613, EC 1.14.19.17
  an N-acylsphinganine + 2 Fe(II)-[cytochrome b5] + O2 + 2 H(+) = an N-acylsphing-4-enine + 2 Fe(III)-[cytochrome b5] + 2 H2O [RHEA:46544] PMID:16339149
  Location: Membrane; Multi-pass membrane protein
  Evidence for the pathway: curator inference (PMID:16339149)
Member: Sphingolipid C9-methyltransferase, gene PAS_chr4_0465, UniProt C4R7Z3, EC 2.1.1.317
  a (4E,8E)-4-sphinga-4,8-dienine ceramide + S-adenosyl-L-methionine = a 9-methyl-(4E,8E)-sphinga-4,8-dienine ceramide + S-adenosyl-L-homocysteine + H(+) [RHEA:46804] PMID:16339149
  Location: Membrane; Multi-pass membrane protein
  Function: Catalyzes methylation of the sphingoid base component of glucosylceramides (GluCers) at the C9-position. Sphingolipid C9-methylation requires 4,8-desaturated ceramides as substrates. Glucosylceramides play important roles in growth, differentiation and pathogenicity. The methyl group at the C9-position distinguishes fungal glucosylceramides from those of plants and animals, and may thus play a role in host-pathogen interactions enabling the host to recognize the fungal attack and initiate specific defense responses.
  Evidence for the pathway: curator inference (PMID:16339149)
